MNXR177187: RXN-8343.c

Reaction: (6Z,9Z,12Z)-octadecatrienoyl-containing glycerolipid (MNXM11636) + Acceptor (MNXM8975) + 2 H2O (WATER) = a reduced two electron carrier (MNXM36) + O2 (MNXM735438) + Linoleoyl-[glycerolipid] (MNXM8846)
Not balanced or not checked.
Compounds:
- (6Z,9Z,12Z)-octadecatrienoyl-containing glycerolipid (MNXM11636; chebi:90081), C18H29O*, charge 0, SMILES [*]C(=O)CCCC/C=C\C/C=C\C/C=C\CCCCC
- Acceptor (MNXM8975; keggC:C00028)
- H2O (WATER; mnx:WATER), H2O, charge 0, SMILES [H]O[H]
- a reduced two electron carrier (MNXM36; metacycM:Donor-H2), H4*, charge 0, SMILES [H][*]([H])([H])[H]
- O2 (MNXM735438; chebi:15379), O2, charge 0, SMILES O=O
- Linoleoyl-[glycerolipid] (MNXM8846; keggC:C21529), C18H31O*, charge 0, SMILES [*]C(=O)CCCCCCC/C=C\C/C=C\CCCCC
EC numbers: 1.14.19.-

The same reaction in each source database:
- ModelSEED rxn24831 (RXN-8343.c): O2 + Donor-H2 + Linoleoyl-groups = 2 H2O + Acceptor + Gamma-linolenoyl-groups
- ModelSEED rxn24832 (RXN-8343.d): O2 + Donor-H2 + Linoleoyl-groups = 2 H2O + Acceptor + Gamma-linolenoyl-groups
- ModelSEED rxn24833 (RXN-8343.p): O2 + Donor-H2 + Linoleoyl-groups = 2 H2O + Acceptor + Gamma-linolenoyl-groups
- ModelSEED rxn24834 (RXN-8343.r): O2 + Donor-H2 + Linoleoyl-groups = 2 H2O + Acceptor + Gamma-linolenoyl-groups
